Organism: Homo sapiens
Category: Drug Action

Compounds and other labels in the diagram
Bentoquatam

Pathway: Bentoquatam Drug Metabolism Action Pathway (PW144635)